Regulated entity: ADIPOQ
Type: protein
Organism: Homo sapiens
Identifier: Q15848
Protein name: Adiponectin

Curated causal relations that act on it:
COLGALT1 (Procollagen galactosyltransferase 1) up-regulates the activity of ADIPOQ by palmitoylation.
  Evidence (PMID 28428430; Homo sapiens, HEK-293 cell): We conclude that GLT25D1 regulates HMW adiponectin secretion and lipid accumulation, consistent with changes in mice after high-fat feeding. These results suggest a novel function of GLT25D1 leading to decreased HMW adiponectin secretion in early obesity.

TFAP2B (Transcription factor AP-2-beta) represses the expression of ADIPOQ by transcriptional regulation (indirect).
  Evidence (PMID 19325541; Homo sapiens): A transcription factor, TFAP2B, has been shown to participate in the regulation of adipocyte metabolism, by facilitating glucose uptake and lipid accumulation, while simultaneously reducing insulin sensitivity, and recently a direct function for TFAP2B as an inhibitor of adiponectin expression was observed.